Interleukin-6
Rattus norvegicus, Comparative Toxicogenomics Database, MeSH D015850

Interactions in context:
- [Rosuvastatin Calcium co-treated with Isoproterenol] inhibits the reaction [Interleukin-6 results in increased expression of CAT protein] (PMID 32007421)
